# ARAP1 (ArfGAP with RhoGAP domain, ankyrin repeat and PH domain 1)

Organism: Homo sapiens
Source: PhosphoSitePlus regulatory sites

Modified sites with a known effect (1):
- Y231 phosphorylation: PEFDDSDyDEVPEEG | process: endocytosis, altered | note: inhibits EGFR internalization | PMID 20554524

Protein type: GAP; GAP, ARF; Motility/polarity/chemotaxis
UniProt: Q96P48
